Lipoxygenase in the biosynthetic pathway of jasmonic acid
Immobilization of Soybean Lipoxygenase on Nanoporous Rice Husk Silica by Adsorption: Retention of Enzyme Function and Catalytic Potential. Putheary Ngin, et al. Molecules. 2021 Jan;26(2):291. PMC7827180, S1
